MNXR166265: 2'-phosphotransferase

Reaction: 2'-phospho-[ligated tRNA] + NAD(+) = mature tRNA + nicotinamide + ADP-alpha-D-ribose 1'',2''-cyclic phosphate
Not balanced or not checked.
Compounds:
- 2'-phospho-[ligated tRNA] (MNXM1090244; rheaG:11106)
- NAD(+) (MNXM8; chebi:57540), C21H26N7O14P2, charge -1, SMILES NC(=O)C1=CC=C[N+]([C@@H]2O[C@H](COP(=O)([O-])OP(=O)([O-])OC[C@H]3O[C@@H](N4C=NC5=C4N=CN=C5N)[C@H](O)[C@@H]3O)[C@@H](O)[C@H]2O)=C1
- mature tRNA (MNXM1090245; rheaG:11107)
- nicotinamide (MNXM216; chebi:17154), C6H6N2O, charge 0, SMILES NC(=O)C1=CC=CN=C1
- ADP-alpha-D-ribose 1'',2''-cyclic phosphate (MNXM6154; chebi:76596), C15H19N5O16P3, charge -3, SMILES NC1=NC=NC2=C1N=CN2[C@@H]1O[C@H](COP(=O)([O-])OP(=O)([O-])OC[C@H]2O[C@@H]3OP(=O)([O-])O[C@@H]3[C@@H]2O)[C@@H](O)[C@H]1O
EC numbers: 2.7.1.160 (2'-phosphotransferase)

The same reaction in each source database:
- Rhea 23324: 2'-phospho-[ligated tRNA] + NAD(+) = mature tRNA + ADP-alpha-D-ribose 1'',2''-cyclic phosphate + nicotinamide
